Pathway: L-histidine biosynthesis
Organism: Pyrobaculum aerophilum (strain ATCC 51768 / DSM 7523 / JCM 9630 / CIP 104966 / NBRC 100827 / IM2)

Class: Amino-acid biosynthesis

Sub-pathway: L-histidine from 5-phospho-alpha-D-ribose 1-diphosphate
Step 1 of 9: ATP phosphoribosyltransferase, gene hisG (PAE0961), UniProt Q8ZY36, EC 2.4.2.17
  1-(5-phospho-beta-D-ribosyl)-ATP + diphosphate = 5-phospho-alpha-D-ribose 1-diphosphate + ATP [RHEA:18473]
  Cofactors: Mg(2+)
  Regulation: Feedback inhibited by histidine.
  Location: Cytoplasm
  Evidence for the pathway: by sequence model
Step 2 of 9: Phosphoribosyl-ATP pyrophosphatase, gene hisE (PAE0986), UniProt Q8ZY18, EC 3.6.1.31
  1-(5-phospho-beta-D-ribosyl)-ATP + H2O = 1-(5-phospho-beta-D-ribosyl)-5'-AMP + diphosphate + H(+) [RHEA:22828]
  Location: Cytoplasm
Step 3 of 9: Phosphoribosyl-AMP cyclohydrolase, gene hisI (PAE0957), UniProt Q8ZY39, EC 3.5.4.19
  1-(5-phospho-beta-D-ribosyl)-5'-AMP + H2O = 1-(5-phospho-beta-D-ribosyl)-5-[(5-phospho-beta-D-ribosylamino)methylideneamino]imidazole-4-carboxamide [RHEA:20049]
  Cofactors: Mg(2+), Zn(2+)
  Location: Cytoplasm
  Function: Catalyzes the hydrolysis of the adenine ring of phosphoribosyl-AMP.
  Evidence for the pathway: by sequence model
Step 4 of 9: 1-(5-phosphoribosyl)-5-[(5-phosphoribosylamino)methylideneamino] imidazole-4-carboxamide isomerase, gene hisA (PAE0991), UniProt Q8ZY14, EC 5.3.1.16
  1-(5-phospho-beta-D-ribosyl)-5-[(5-phospho-beta-D-ribosylamino)methylideneamino]imidazole-4-carboxamide = 5-[(5-phospho-1-deoxy-D-ribulos-1-ylimino)methylamino]-1-(5-phospho-beta-D-ribosyl)imidazole-4-carboxamide [RHEA:15469]
  Location: Cytoplasm
Step 5 of 9: Imidazole glycerol phosphate synthase subunit HisF, gene hisF (PAE0989), UniProt Q8ZY16, EC 4.3.2.10
  5-[(5-phospho-1-deoxy-D-ribulos-1-ylimino)methylamino]-1-(5-phospho-beta-D-ribosyl)imidazole-4-carboxamide + L-glutamine = D-erythro-1-(imidazol-4-yl)glycerol 3-phosphate + 5-amino-1-(5-phospho-beta-D-ribosyl)imidazole-4-carboxamide + L-glutamate + H(+) [RHEA:24793]
  Location: Cytoplasm
  Function: IGPS catalyzes the conversion of PRFAR and glutamine to IGP, AICAR and glutamate. The HisF subunit catalyzes the cyclization activity that produces IGP and AICAR from PRFAR using the ammonia provided by the HisH subunit.
Step 5 of 9: Imidazole glycerol phosphate synthase subunit HisH, gene hisH (PAE0956), UniProt Q8ZY40, EC 4.3.2.10, 3.5.1.2
  5-[(5-phospho-1-deoxy-D-ribulos-1-ylimino)methylamino]-1-(5-phospho-beta-D-ribosyl)imidazole-4-carboxamide + L-glutamine = D-erythro-1-(imidazol-4-yl)glycerol 3-phosphate + 5-amino-1-(5-phospho-beta-D-ribosyl)imidazole-4-carboxamide + L-glutamate + H(+) [RHEA:24793]
  L-glutamine + H2O = L-glutamate + NH4(+) [RHEA:15889]
  Location: Cytoplasm
  Function: IGPS catalyzes the conversion of PRFAR and glutamine to IGP, AICAR and glutamate. The HisH subunit catalyzes the hydrolysis of glutamine to glutamate and ammonia as part of the synthesis of IGP and AICAR. The resulting ammonia molecule is channeled to the active site of HisF.
  Evidence for the pathway: by sequence model
Step 6 of 9: Imidazoleglycerol-phosphate dehydratase, gene hisB (PAE0990), UniProt Q8ZY15, EC 4.2.1.19
  D-erythro-1-(imidazol-4-yl)glycerol 3-phosphate = 3-(imidazol-4-yl)-2-oxopropyl phosphate + H2O [RHEA:11040]
  Location: Cytoplasm
  Evidence for the pathway: by sequence model
Step 9 of 9: Histidinol dehydrogenase, gene hisD (PAE0988), UniProt Q8ZY17, EC 1.1.1.23
  L-histidinol + 2 NAD(+) + H2O = L-histidine + 2 NADH + 3 H(+) [RHEA:20641]
  Cofactors: Zn(2+)
  Evidence for the pathway: by sequence model
